Pathway: lipid IV(A) biosynthesis
Organism: Koribacter versatilis (strain Ellin345)

Class: Glycolipid biosynthesis

Sub-pathway: lipid IV(A) from (3R)-3-hydroxytetradecanoyl-[acyl-carrier-protein] and UDP-N-acetyl-alpha-D-glucosamine
Step 6 of 6: Tetraacyldisaccharide 4'-kinase, gene lpxK (Acid345_4719), UniProt Q1IHD2, EC 2.7.1.130
  a lipid A disaccharide + ATP = a lipid IVA + ADP + H(+) [RHEA:67840]
  Function: Transfers the gamma-phosphate of ATP to the 4'-position of a tetraacyldisaccharide 1-phosphate intermediate (termed DS-1-P) to form tetraacyldisaccharide 1,4'-bis-phosphate (lipid IVA).
  Evidence for the pathway: by sequence model
